Pathway: UMP biosynthesis via salvage pathway
Organism: Serratia proteamaculans (strain 568)

Class: Pyrimidine metabolism

Sub-pathway: UMP from uridine
Step 1 of 1: Uridine kinase, gene udk (Spro_1576), UniProt A8GC40, EC 2.7.1.48
  uridine + ATP = UMP + ADP + H(+) [RHEA:16825]
  cytidine + ATP = CMP + ADP + H(+) [RHEA:24674]
  Location: Cytoplasm
  Evidence for the pathway: by sequence model
